[3H]rauwolscine
Type: synthetic organic

Targets:
- 5-HT2B receptor [HTR2B] (antagonist; pKd 8.4; human; PMID 9459568)
- α2A-adrenoceptor [ADRA2A] (antagonist; pKd 8.6-9.5; human; PMID 8819505, 1353247, 35224877)
- α2B-adrenoceptor [ADRA2B] (antagonist; pKd 8.1-9.2; human; PMID 8819505, 1353247, 35224877)
- α2C-adrenoceptor [ADRA2C] (antagonist; pKd 9.1-9.9; human; PMID 8819505, 1353247, 35224877)